ModelSEED biochemistry: compounds

Benzoylagmatine (cpd01520): formula C12H19N4O, charge 1, mass 235.0; SMILES NC(=[NH2+])NCCCCNC(=O)c1ccccc1; InChIKey ZRBMNUPECIGKKJ-UHFFFAOYSA-O; synonyms N(4)-benzoylagmatine; amino{[4-(benzoylamino)butyl]amino}methaniminium; benzoylagmatinium cation; KEGG C02253; MetaCyc CPD-566; ChEBI 57708; reaction: H2O + Benzoylagmatine <=> Agmatine + Benzoate (rxn01038)
Castanospermine (cpd01521): formula C8H16NO4, charge 1, mass 189.0; SMILES O[C@H]1[C@H](O)[C@@H](O)C[NH+]2CC[C@H](O)[C@H]12; InChIKey JDVVGAQPNNXQDW-TVNFTVLESA-O; synonyms 1,6,7,8-tetrahydroxyoctahydroindolizine; 6,7-diepicastanospermine; 6-epicastanospermine; castinospermine; KEGG C02256; MetaCyc CPD-14609
Choloyl-taurine (cpd01522): formula C25H42NO8S, charge -1, mass 516.0
D-2-Aminobutyrate (cpd01523): formula C4H9NO2, charge 0, mass 103.0; SMILES CC[C@@H]([NH3+])C(=O)[O-]; InChIKey QWCKQJZIFLGMSD-GSVOUGTGSA-N; synonyms (R)-2-Aminobutanoic acid; 2-amino-n-butyric Acid; 2-aminobutyrate; 2-aminobutyric acid; D,L-alpha-amino-N-butyrate; D-2-Aminobutanoic acid; D-2-Aminobutyric acid; DL-a-amino-N-butyric acid; KEGG C02261; MetaCyc CPD-3686
D-Glucose oxime (cpd01525): formula C6H13NO6, charge 0, mass 195.0; SMILES OC[C@@H](O)[C@@H](O)[C@H](O)[C@@H](O)/C=N/O; InChIKey FQDOAQMGAIINEJ-LJVFLWCUSA-N; KEGG C02264
Pentostatin (cpd01528): formula C11H16N4O4, charge 0, mass 269.0; SMILES OC[C@H]1O[C@@H](n2cnc3c2N=CNC[C@H]3O)C[C@@H]1O; InChIKey FPVKHBSQESCIEP-JQCXWYLXSA-N; synonyms 2'-deoxycoformycin; Coforin; Covidarabine; Deoxycoformycin; Nipent (TN); Oncopent; Vidarbine; deoxycoformycin; KEGG C02267; MetaCyc CPD-11928
Ethyl sulfide (cpd01531): formula C4H10S, charge 0, mass 90.0; SMILES CCSCC; InChIKey LJSQFQKUNVCTIA-UHFFFAOYSA-N; synonyms 1,1'-sulfanediyldiethane; 1-(ethylsulfanyl)ethane; Diethyl sulfide; Diethyl thioether; Ethyl thioether; diethyl sulfide; ethyl thioether; ethylthioethane; KEGG C02272; MetaCyc CPD-21696
L-Carnitinamide (cpd01541): formula C7H17N2O2, charge 1, mass 161.0; SMILES C[N+](C)(C)C[C@H](O)CC(N)=O; InChIKey KWIXGIMKELMNGH-ZCFIWIBFSA-O; synonyms (2R)-4-amino-2-hydroxy-N,N,N-trimethyl-4-oxobutan-1-aminium; (R)-carnitinamide; KEGG C02290; MetaCyc CPD-573; ChEBI 17159; reaction: H2O + L-Carnitinamide <=> NH3 + Carnitine (rxn01408)
N-Acetyldiamine (cpd01546): formula C3H9N2O, charge 1, mass 74.0; KEGG C02297; reaction: Acetyl-CoA + Alkane-alpha,omega-diamine <=> CoA + N-Acetyldiamine (rxn06523)
N-Methylaniline (cpd01548): formula C7H9N, charge 0, mass 107.0; SMILES CNc1ccccc1; InChIKey AFBPFSWMIHJQDM-UHFFFAOYSA-N; synonyms (Methylamino)benzene; Methylaniline; Methylphenylamine; Monomethylaniline; N-Methyl-N-phenylamine; N-Methylaminobenzene; N-Methylbenzenamine; N-Methylphenylamine; KEGG C02299; MetaCyc N-METHYLANILINE; ChEBI 15733; reaction: N,N-Dimethylaniline N-oxide => Formaldehyde + N-Methylaniline (rxn02399)
Phenyldiazane (cpd01549): formula C6H8N2, charge 0, mass 108.0; SMILES NNc1ccccc1; InChIKey HKOOXMFOFWEVGF-UHFFFAOYSA-N; synonyms Hydrazinobenzene; Phenylhydrazine; hydrazine, phenyl-; hydrazine-benzene; hydrazinobenzene; hydrazobenzene; monophenylhydrazine; phenylhydrazine; KEGG C02304; MetaCyc PHENYLHYDRAZINE
PGF2b (cpd01552): formula C20H33O5, charge -1, mass 353.0; SMILES CCCCC[C@H](O)/C=C/[C@@H]1[C@@H](C/C=C\CCCC(=O)[O-])[C@H](O)C[C@H]1O; InChIKey PXGPLTODNUVGFL-JZFBHDEDSA-M; synonyms (5Z,13E,15S)-9ss,11a,15-trihydroxyprosta-5,13-dien-1-oate; 5-Heptenoic acid, 7-[3,5-dihydroxy-2(3-hydroxy-1-octenyl)cyclopentyl]-, stereoisomer; 9beta,11alpha-PGF2a; 9beta,11alpha-PGF2alpha; PGF 2-beta; PGF2beta; Prosta-5,13-dien-1-oic acid, 9,11,15-trihydroxy-,(5Z,9beta,11alpha,13E,15S)-; Prostaglandin F2b; KEGG C02314; MetaCyc CPD-24671
Tolmetin sodium (cpd01555): formula C15H14NNaO3, charge 0, mass 23.0; SMILES Cc1ccc(C(=O)c2ccc(CC(=O)[O-])n2C)cc1.[Na+]; InChIKey QGUALMNFRILWRA-UHFFFAOYSA-M; KEGG C02328
UDP-L-iduronate (cpd01556): formula C15H19N2O18P2, charge -3, mass 577.0; SMILES O=C([O-])[C@@H]1O[C@H](OP(=O)([O-])OP(=O)([O-])OC[C@H]2O[C@@H](n3ccc(=O)[nH]c3=O)[C@H](O)[C@@H]2O)[C@H](O)[C@@H](O)[C@@H]1O; InChIKey HDYANYHVCAPMJV-NTWGTYGRSA-K; synonyms UDP-beta-L-iduronate; KEGG C02330; MetaCyc CPD-223; reaction: UDPglucuronate <=> UDP-L-iduronate (rxn01010)
Z-Arg-Arg-NHMec (cpd01559): formula C30H41N9O6, charge 2, mass 623.0; SMILES Cc1cc(=O)oc2cc(N[C@@H](CCCNC(N)=[NH2+])C(=O)NC(=O)[C@H](CCCNC(N)=[NH2+])NC(=O)OCc3ccccc3)ccc12; InChIKey MPTXQKPPFWMRPT-GOTSBHOMSA-P; synonyms Benzyloxycarbonylarginyl-arginine 4-methylcoumarin-7-ylamide; KEGG C02334
(2S)-Flavan-4-ol (cpd01566): formula C15H14O2, charge 0, mass 226.0; SMILES OC1C[C@@H](c2ccccc2)Oc2ccccc21; InChIKey YTMFRMLVZQOBDR-WUJWULDRSA-N; synonyms (2S)-2-phenyl-3,4-dihydro-2H-chromen-4-ol; (2S)-2-phenylchroman-4-ol; KEGG C02345; MetaCyc CPD-2042; ChEBI 15605; reaction: NADP + (2S)-Flavan-4-ol <=> NADPH + H+ + (2S)-Flavanone (rxn02709)
1,2-Benzoquinone (cpd01569): formula C6H4O2, charge 0, mass 108.0; SMILES O=C1C=CC=CC1=O; InChIKey WOAHJDHKFWSLKE-UHFFFAOYSA-N; synonyms 2-benzoquinone; 3,5-cyclohexadiene-1,2-dione; catechol quinone; cyclohexa-3,5-diene-1,2-dione; o-Benzoquinone; o-benzoquinone; o-quinone; ortho-benzoquinone; KEGG C02351; MetaCyc CPD-385; ChEBI 17253; reaction: O2 + 2 Catechol => 2 H2O + 2 1,2-Benzoquinone (rxn00043)
2-Hydroxyadipate (cpd01576): formula C6H8O5, charge -2, mass 160.0; SMILES O=C([O-])CCCC(O)C(=O)[O-]; InChIKey OTTXIFWBPRRYOG-UHFFFAOYSA-L; synonyms 2-Hydroxyadipic acid; 2-hydroxyadipate dianion; 2-hydroxyhexanedioate; 2-hydroxyhexanedioate dianion; 2-hydroxyhexanedioate(2-); KEGG C02360; MetaCyc CPD-333; ChEBI 57987; reaction: NADH + H+ + 2-Oxoadipate <=> NAD + 2-Hydroxyadipate (rxn01417)
3-Ethoxybenzoate (cpd01578): formula C9H9O3, charge -1, mass 165.0; SMILES CCOc1cccc(C(=O)[O-])c1; InChIKey DTFQMPQJMDEWKJ-UHFFFAOYSA-M; synonyms 3-Ethoxybenzoic acid; KEGG C02363
3-Methyloxindole (cpd01580): formula C9H9NO, charge 0, mass 147.0; SMILES Cc1c(O)[nH]c2ccccc12; InChIKey JBAYRTVUCPJTBZ-UHFFFAOYSA-N; synonyms 1,3-Dihydro-3-methyl-2H-indol-2-one; 3-methyl-1,3-dihydro-2H-indol-2-one; 3-methyl-1,3-dihydroindol-2-one; 3-methyl-2-oxindole; KEGG C02366; MetaCyc 3-METHYLOXINDOLE; ChEBI 17397; reaction: NADPH + H+ + 3-Methyleneoxindole => NADP + 3-Methyloxindole (rxn02763)
6-Methoxymellein (cpd01591): formula C11H12O4, charge 0, mass 208.0; SMILES COc1cc(O)c2c(c1)C[C@@H](C)OC2=O; InChIKey AIFNAMVERSBWPS-ZCFIWIBFSA-N; synonyms isocoumarin; KEGG C02381; MetaCyc 6-METHOXYMELLEIN; reaction: S-Adenosyl-L-methionine + 6-Hydroxymellein <=> S-Adenosyl-homocysteine + H+ + 6-Methoxymellein (rxn02765)
Formyl phosphate (cpd01598): formula CHO5P, charge -2, mass 125.0; SMILES O=COP(=O)([O-])[O-]; InChIKey TVISEJUYYBUVNV-UHFFFAOYSA-L; KEGG C02405; MetaCyc CPD-495; ChEBI 24090; reaction: ATP + Formate <=> ADP + Formyl phosphate (rxn00370)
Heptopyranosides (cpd01600): formula C13H24O7, charge 0, mass 292.0; KEGG C02413
Hydroxycobalamin (cpd01601): formula C62H89CoN13O15PR, charge 4, mass 1346.0
Isonicotineamide (cpd01604): formula C6H6N2O, charge 0, mass 122.0; SMILES NC(=O)c1ccncc1; InChIKey VFQXVTODMYMSMJ-UHFFFAOYSA-N; synonyms Isonicotinamide; KEGG C02421
L-Homocitrulline (cpd01606): formula C7H15N3O3, charge 0, mass 189.0; SMILES NC(=O)NCCCC[C@H]([NH3+])C(=O)[O-]; InChIKey XIGSAGMEBXLVJJ-YFKPBYRVSA-N; synonyms (2S)-2-azaniumyl-6-(carbamoylamino)hexanoate; homocitrulline; KEGG C02427; MetaCyc CPD-161; ChEBI 58148; reaction: L-Lysine + Carbamoylphosphate <=> Phosphate + H+ + L-Homocitrulline (rxn01017)
N6-Acyl-L-lysine (cpd01611): formula C7H13N2O3R, charge 0, mass 188.0; SMILES *C(=O)NCCCC[C@H]([NH3+])C(=O)[O-]; KEGG C02444; reaction: H2O + H+ + N6-Acyl-L-lysine <=> L-Lysine + Carboxylic acid (rxn00389)
Nonane-4,6-dione (cpd01612): formula C9H16O2, charge 0, mass 156.0; SMILES CCCC(=O)CC(=O)CCC; InChIKey ZDYWPVCQPUPOJV-UHFFFAOYSA-N; KEGG C02445; MetaCyc NONANE-46-DIONE; ChEBI 16111; reaction: H2O + Nonane-4,6-dione => H+ + Butyrate + 2-Pentanone (rxn02683)
Phenolic steroid (cpd01615): formula C18H24O, charge 0, mass 256.0; SMILES CC12CCCC1C1CCc3cc(O)ccc3C1CC2; InChIKey HJKVPZJVBHWFCQ-UHFFFAOYSA-N; synonyms a phenolic steroid; KEGG C02453; MetaCyc PHENOLIC-STEROID; ChEBI 177917; reaction: 3-phosphoadenylylsulfate + Phenolic steroid <=> Adenosine 3-5-bisphosphate + H+ + Steroid O-sulfate (rxn02773)
Benzenediamine (cpd01616): formula C6H8N2, charge 0, mass 108.0; SMILES Nc1cccc(N)c1; InChIKey WZCQRUWWHSTZEM-UHFFFAOYSA-N; synonyms 1,3-Benzenediamine; Diaminobenzene; Phenylenediamine; m-Diaminobenzene; m-Phenylenediamine; meta-Phenylenediamine; KEGG C02454
1-Phenylethylamine (cpd01617): formula C8H12N, charge 1, mass 122.0; SMILES CC([NH3+])c1ccccc1; InChIKey RQEUFEKYXDPUSK-UHFFFAOYSA-O; synonyms 1-phenylethanamine; alpha-Methylbenzylamine; alpha-Phenylethylamine; alpha-methylbenzylamine; alpha-phenylethylamine; KEGG C02455; MetaCyc CPD-25439; reaction: H2O + NAD + 1-Phenylethylamine <=> NADH + NH3 + H+ + Acetophenone (rxn57116)
Sabinene hydrate (cpd01619): formula C10H18O, charge 0, mass 154.0; SMILES CC(C)[C@]12CC[C@@](C)(O)[C@H]1C2; InChIKey KXSDPILWMGFJMM-OPRDCNLKSA-N; KEGG C02462; MetaCyc CPD-682; reaction: H2O + Geranyldiphosphate => PPi + Sabinene hydrate (rxn01468)
UDP-galactosamine (cpd01623): formula C15H24N3O16P2, charge -1, mass 564.0; SMILES [NH3+][C@H]1[C@@H](OP(=O)([O-])OP(=O)([O-])OC[C@H]2O[C@@H](n3ccc(=O)[nH]c3=O)[C@H](O)[C@@H]2O)O[C@H](CO)[C@H](O)[C@@H]1O; InChIKey CYKLRRKFBPBYEI-KBQKSTHMSA-M; synonyms UDP-D-galactosamine; UDP-alpha-D-galactosamine; KEGG C02467; MetaCyc UDP-D-GALACTOSAMINE; ChEBI 78717; reaction: UDP-glucosamine <=> UDP-galactosamine (rxn02737)
alpha-D-Lyxoside (cpd01626): formula C5H9O5R, charge 0, mass 150.0; SMILES *O[C@H]1OC[C@@H](O)[C@H](O)[C@@H]1O; KEGG C02473
(+)-trans-Pulegol (cpd01632): formula C10H18O, charge 0, mass 154.0; SMILES CC(C)=C1CC[C@@H](C)C[C@@H]1O; InChIKey JGVWYJDASSSGEK-SCZZXKLOSA-N; KEGG C02484
(Ac)2-L-Lys-D-Ala (cpd01635): formula C13H22N3O5, charge -1, mass 300.0; SMILES CC(=O)NCCCC[C@H](NC(C)=O)C(=O)N[C@H](C)C(=O)[O-]; InChIKey GREPICCJTJBJKO-KCJUWKMLSA-M; synonyms (Ac)2-L-lysyl-D-alanine; KEGG C02487
(R)-2-Ethylmalate (cpd01636): formula C6H8O5, charge -2, mass 160.0; SMILES CCC(O)(CC(=O)[O-])C(=O)[O-]; InChIKey YVYGHRNLPUMVBU-ZCFIWIBFSA-L; synonyms (2R)-2-ethyl-2-hydroxybutanedioate; (2R)-2-ethyl-2-hydroxysuccinate; KEGG C02488; MetaCyc CPD-620; ChEBI 57423; reaction: CoA + H+ + (R)-2-Ethylmalate <=> H2O + Acetyl-CoA + 2-Oxobutyrate (rxn00739)
2-Butyne-1,4-diol (cpd01640): formula C4H6O2, charge 0, mass 86.0; SMILES OCC#CCO; InChIKey DLDJFQGPPSQZKI-UHFFFAOYSA-N; synonyms 1,4-Butynediol; 1,4-dihydroxy-2-butyne; 1,4-dimethoxyacetylene; bis(hydroxymethyl)acetylene; but-2-yne-1,4-diol; KEGG C02497; MetaCyc 2-BUTYNE-14-DIOL; ChEBI 16413; reaction: NAD + 2-Butyne-1,4-diol <=> NADH + H+ + 4-Hydroxy-2-butynal (rxn02785)
3',5'-Cyclic dGMP (cpd01648): formula C10H11N5O6P, charge -1, mass 328.0; SMILES Nc1nc2c(ncn2[C@H]2C[C@@H]3OP(=O)([O-])OC[C@H]3O2)c(=O)[nH]1; InChIKey YAUQFBMBBHFWIR-KVQBGUIXSA-M; KEGG C02507
3-(ADP)-glycerate (cpd01650): formula C13H16N5O13P2, charge -3, mass 512.0; SMILES Nc1ncnc2c1ncn2[C@@H]1O[C@H](COP(=O)([O-])OP(=O)([O-])OCC(O)C(=O)[O-])[C@@H](O)[C@H]1O; InChIKey APVQTUURIRQYIT-NRJACJQQSA-K; synonyms 3-ADP-glycerate; 3-ADP-glycerate trianion; 5'-O-({[(2-carboxylato-2-hydroxyethoxy)phosphinato]oxy}phosphinato)adenosine; adenosine 5'-[3-(2-carboxylato-2-hydroxyethyl) diphosphate]; KEGG C02509; MetaCyc 3-ADPGLYCERATE; ChEBI 57800; reaction: H2O + 3-(ADP)-2-phosphoglycerate <=> Phosphate + 3-(ADP)-glycerate (rxn02790)
3-Oxohexobarbital (cpd01656): formula C12H15N2O4, charge 1, mass 250.0; SMILES CN1C(=O)[N+](=O)C(=O)C(C)(C2=CCCCC2)C1=O; InChIKey QRBUUDMCIOVDKY-UHFFFAOYSA-N; KEGG C02517